Relations of Homo sapiens UDP-D-glucose in PANTHER, through Pathway Commons
Pathway Commons derived these pairs by rule from the database's reactions. Any PMIDs belong to those reactions, and may not test the pair.

UDP-D-glucose is used to produce UDP-D-galactose.